Tropane, piperidine and pyridine alkaloid biosynthesis (SABIO-RK pathway)

1. NAD+ + Phenyllactate <-> NADH + H+ + Phenylpyruvate
   L-lactate dehydrogenase (EC 1.1.1.27): Geobacillus stearothermophilus ldh (P00344)
   D-lactate dehydrogenase (EC 1.1.1.28): Lactobacillus delbrueckii subsp. bulgaricus ldhA (P26297); Lactobacillus pentosus P26298; Lactobacillus plantarum ldhD (Q88VJ2)
   With NAD(+) or NADP(+) as acceptor (EC 1.1.1): Clostridium sporogenes fldH (G9EZR6); Lactobacillus confusus P14295; Lactobacillus delbrueckii subsp. bulgaricus hdhA (Q48534)
   diiodophenylpyruvate reductase (EC 1.1.1.96): Bos taurus
2. NADP+ + Phenyllactate <-> H+ + NADPH + Phenylpyruvate
   D-lactate dehydrogenase (EC 1.1.1.28): Lactobacillus leichmannii; Leuconostoc mesenteroides
3. L-Phenylalanine + 2-Oxoglutarate <-> L-Glutamate + Phenylpyruvate
   histidinol-phosphate transaminase (EC 2.6.1.9): Thermotoga maritima hisC (Q9X0D0); Zymomonas mobilis
   tyrosine transaminase (EC 2.6.1.5): Escherichia coli; Rattus norvegicus Tat (P04694); Trypanosoma cruzi P33447
   branched-chain-amino-acid transaminase (EC 2.6.1.42): Bacillus brevis; Methanococcus aeolicus ilvE (A6UWA0)
   aromatic-amino-acid transaminase (EC 2.6.1.57): Bacillus brevis; Methanococcus aeolicus; Saccharomyces cerevisiae ARO8 (P53090); Thermococcus litoralis OCC_04737 (Q9UWK8), OCC_04335 (Q9UWK9)
   aspartate transaminase (EC 2.6.1.1): Bacillus brevis
   cofactors: Pyridoxal phosphate
4. Pyruvate + L-Phenylalanine <-> L-Alanine + Phenylpyruvate
   aromatic-amino-acid transaminase (EC 2.6.1.57): Bacillus brevis; Saccharomyces cerevisiae ARO9 (P38840)
   cofactors: Pyridoxal phosphate
5. O2 + 2-Oxoglutarate + L-Hyoscyamine <-> CO2 + Succinate + (6S)-Hydroxyhyoscyamine
   hyoscyamine (6S)-dioxygenase (EC 1.14.11.11): Anisodus tanguticus; Hyoscyamus niger H6H (P24397)
   activators (+): Catalase; L-Ascorbate
   inhibitors (-): 3,4-Dihydroxybenzoate; Pyridine 2,4-dicarboxylate
   cofactors: Fe2+
6. O2 + 2-Oxoglutarate + (6S)-Hydroxyhyoscyamine <-> H2O + CO2 + Succinate + Scopolamine
   hyoscyamine (6S)-dioxygenase (EC 1.14.11.11): Anisodus tanguticus
7. Anabasine <-> Anatalline
8. CO2 + Anabasine <-> Nicotinate + Piperideine
9. Pelletierine <-> N-Methylpelletierine
10. Piperideine + Pelletierine <-> Anapheline
11. NADP+ + Pseudotropine <-> H+ + NADPH + Tropinone
   tropinone reductase II (EC 1.1.1.236): Datura stramonium TR2 (P50163)
12. Pseudotropine <-> Calystegin A3
13. NAD+ + L-Pipecolate <-> NADH + H+ + delta1-Piperideine-2-carboxylate
   pyrroline-2-carboxylate reductase (EC 1.5.1.1): Azospirillum brasilense lhpI (V5YW53)
   1-pyrroline-2-carboxylate reductase [NAD(P)H] (EC 1.5.1.49): Colwellia psychrerythraea
14. NADP+ + L-Pipecolate <-> H+ + NADPH + delta1-Piperideine-2-carboxylate
   pyrroline-2-carboxylate reductase (EC 1.5.1.1): Azospirillum brasilense lhpI (V5YW53)
   Delta1-piperideine-2-carboxylate reductase (EC 1.5.1.21): Pseudomonas aeruginosa lhpD (Q9I492)
   1-pyrroline-2-carboxylate reductase [NAD(P)H] (EC 1.5.1.49): Colwellia psychrerythraea lhpI (Q485R8)
15. 1-Methylpyrrolinium <-> Hygrine
16. L-Lysine <-> CO2 + Cadaverine
   arginine decarboxylase (EC 4.1.1.19): Paramecium bursaria chlorella virus 1 A207R (Q84527)
   lysine decarboxylase (EC 4.1.1.18): Aquifex aeolicus speC (O66940); Bartonella henselae BH12730 (A0A0R4J8C9); Giardia lamblia GL50803_0094582 (A8BFD3); Glycine max; Lupinus polyphyllus; Methanosarcina mazei MM_3185 (Q8PS97); Nitrosomonas europaea speC (Q82VZ0); Pseudomonas aeruginosa speC (Q9HVQ3); Selenomonas ruminantium ldc (O50657); Thermotoga maritima TM_1873 (Q9X2I6); Vibrio vulnificus A0A3Q0KZG4
   ornithine decarboxylase (EC 4.1.1.17): Leishmania donovani P27116; Mus musculus Odc1 (P00860); Nicotiana glutinosa ODC (Q9FPK5); Trypanosoma brucei P07805
   adenosylmethionine decarboxylase (EC 4.1.1.50): Arabidopsis thaliana
   activators (+): Fe2+
   inhibitors (-): Cl-; Eflornithine; alpha-Difluoromethyllysine
   cofactors: Pyridoxal phosphate
17. NAD+ + H2O + L-Lysine <-> NADH + H+ + NH3 + Allysine
18. H2O + L-Lysine + O2 <-> NH3 + H2O2 + 6-Amino-2-oxohexanoate
   L-amino-acid oxidase (EC 1.4.3.2): Agkistrodon rhodostoma; Bungarus fasciatus A8QL52; Daboia russelii G8XQX1; Naja kaouthia P0C2D4; Ophiophagus hannah; Rattus norvegicus Hao2 (Q07523)
   cofactors: FAD
19. 2 L-Isoleucine + Retronecine <-> Senecionine
20. 13-Hydroxylupanine + 2-Methylbut-2-enoyl-CoA <-> Coenzyme A + 13-(2-Methylcrotonoyl)oxylupanine
21. 2 Putrescine <-> NH3 + Homospermidine
22. S-Adenosyl-L-methionine + Putrescine <-> S-Adenosyl-L-homocysteine + N-Methylputrescine
   putrescine N-methyltransferase (EC 2.1.1.53): Calystegia sepium; Datura innoxia; Datura stramonium PMT (Q70EW6); Hyoscyamus niger HnPMT (Q9XJ41); Physalis divaricata; Solanum dulcamara pmt (B1VK31); Solanum lycopersicum pmt (Q2KTH4)
23. H2O + Atropine <-> Tropine + Tropate
24. Nicotine <-> Nornicotine
25. H2O + 2,3,4,5-Tetrahydropyridine-2-carboxylate <-> L-2-Aminoadipate 6-semialdehyde
26. H2O + Cocaine <-> Benzoate + Ecgonine methyl ester
   cocaine esterase (EC 3.1.1.84): Homo sapiens CES2 (O00748)
27. (E,E)-Piperoyl-CoA + Piperidine <-> Coenzyme A + N-[(E,E)-Piperoyl]piperidine
28. Hygrine <-> Tropinone
29. H2O + O2 + Cadaverine <-> NH3 + H2O2 + 5-Aminopentanal
   primary-amine oxidase (EC 1.4.3.21): Hyoscyamus niger; Nicotiana tabacum MPO1 (A4GZ88); Pisum sativum Q43077
   diamine oxidase (EC 1.4.3.22): Lathyrus cicera; Sus scrofa AOC1 (Q9TRC7)
30. 6-Amino-2-oxohexanoate <-> H2O + delta1-Piperideine-2-carboxylate
31. H+ + NADPH + O2 + Senecionine <-> H2O + NADP+ + Senecionine N-oxide
32. Homospermidine <-> Trachelanthamidine
33. NADP+ + Tropine <-> H+ + NADPH + Tropinone
   tropinone reductase I (EC 1.1.1.206): Cochlearia officinalis TR (A7DY56); Datura stramonium TR1 (P50162)
34. H2O + Ecgonine methyl ester <-> Methanol + Ecgonine
35. 5-Aminopentanal <-> Piperideine
36. Trachelanthamidine <-> Retronecine
37. Ecgonine <-> Pseudoecgonine
38. ATP + Coenzyme A + Pseudoecgonine <-> AMP + Pseudoecgonyl-CoA